Reaction: H(+) + (+)-Sophorol + NADPH = (+)-maackiain + NADP(+) + H2O
Mass and charge balanced.
Compounds:
- H(+) (MNXM1; mnx:PROTON), H, charge 1, SMILES [H+]
- (+)-Sophorol (MNXM6486; chebi:80394), C16H12O6, charge 0, SMILES O=C1C2=CC=C(O)C=C2OC[C@@H]1C1=C(O)C=C2OCOC2=C1
- NADPH (MNXM738702; chebi:57783), C21H26N7O17P3, charge -4, SMILES NC(=O)C1=CN([C@@H]2O[C@H](COP(=O)([O-])OP(=O)([O-])OC[C@H]3O[C@@H](N4C=NC5=C4N=CN=C5N)[C@H](OP(=O)([O-])[O-])[C@@H]3O)[C@@H](O)[C@H]2O)C=CC1
- (+)-maackiain (MNXM4889; chebi:73030), C16H12O5, charge 0, SMILES OC1=CC2=C(C=C1)[C@H]1OC3=CC4=C(C=C3[C@H]1CO2)OCO4
- NADP(+) (MNXM5; chebi:58349), C21H25N7O17P3, charge -3, SMILES NC(=O)C1=CC=C[N+]([C@@H]2O[C@H](COP(=O)([O-])OP(=O)([O-])OC[C@H]3O[C@@H](N4C=NC5=C4N=CN=C5N)[C@H](OP(=O)([O-])[O-])[C@@H]3O)[C@@H](O)[C@H]2O)=C1
- H2O (WATER; mnx:WATER), H2O, charge 0, SMILES [H]O[H]

The same reaction in each source database:
- KEGG: (+)-Sophorol + NADPH + H+ <=> (+)-Maackiain + NADP+ + H2O
- ModelSEED: NADPH + H+ + (+)-Sophorol = H2O + NADP + (+)-Maackiain

Names: (+)-maackiain:NADP+ 2'-oxidoreductase; R07748
EC numbers: 1.1.1.246 (Transferred entry: 1.1.1.348 and 4.2.1.139)
Source identifiers: KEGG R07748, ModelSEED rxn07562
MetaNetX MNXR111341
